Regulon: CadR regulon
Organism: Corynebacterium amycolatum SK46
Source: RegPrecise 3
Regulator type: Transcription factor
Regulation mode: repressor
Size: 2 genes in 1 operons
Method: comparative genomics reconstruction; positions are relative to the first gene's start codon
Biological process: Cadmium resistance
Effector: Cadmium, ion (Cd2+)
Regulator family: ArsR
Regulator locus tag: CORAM0001_0475
Regulog: CadR - Corynebacteriaceae

Regulated operons:
- cadR-cadA. Sites: TTCAGCGCGCGTTGAA at -46 (score 4.7); TTCAGCAATTGCTGTA at -27 (score 5.5); TTCAGCACATGCTGAC at -8 (score 6). Genes: cadR (CORAM0001_0475): Predicted cadmium resistance transcriptional regulator CdrR, ArsR family; cadA (CORAM0001_0474): Predicted cadmium-transporting ATPase.
